MNXR155638: Diacylglycerol kinase(18:1(9Z)/18:2(9Z,12Z))

Reaction: 1,2-Diacyl-sn-glycerol(18:1(9Z)/18:2(9Z,12Z)) (MNXM1091545) + ATP (MNXM3) = 1-9-octadecenoyl-2-9,12-octadecadienoyl-sn-glycerol-3-phosphate (MNXM1093555) + ADP (MNXM40333)
Not balanced or not checked.
Compounds:
- 1,2-Diacyl-sn-glycerol(18:1(9Z)/18:2(9Z,12Z)) (MNXM1091545; biggM:12dgr1819Z182n6)
- ATP (MNXM3; chebi:30616), C10H12N5O13P3, charge -4, SMILES NC1=NC=NC2=C1N=CN2[C@@H]1O[C@H](COP(=O)([O-])OP(=O)([O-])OP(=O)([O-])[O-])[C@@H](O)[C@H]1O
- 1-9-octadecenoyl-2-9,12-octadecadienoyl-sn-glycerol-3-phosphate (MNXM1093555; biggM:pa1819Z182n6)
- ADP (MNXM40333; chebi:456216), C10H12N5O10P2, charge -3, SMILES NC1=NC=NC2=C1N=CN2[C@@H]1O[C@H](COP(=O)([O-])OP(=O)([O-])[O-])[C@@H](O)[C@H]1O

The same reaction in each source database:
- BiGG DAGK_OLE_LNA_c (Diacylglycerol kinase(18:1(9Z)/18:2(9Z,12Z))): ADP C10H12N5O10P2 + H+ + 1-9-octadecenoyl-2-9,12-octadecadienoyl-sn-glycerol-3-phosphate = ATP C10H12N5O13P3 + 1,2-Diacyl-sn-glycerol(18:1(9Z)/18:2(9Z,12Z))
